MNXR148311: 3-(2-Hydroxyphenyl)propanoate:NAD+ oxidoreductase

Reaction: NADH (MNXM10) + 2-Coumarate (MNXM728160) = 3-(2-hydroxyphenyl)propanoate (MNXM1133) + NAD(+) (MNXM8)
Not balanced or not checked.
Compounds:
- NADH (MNXM10; chebi:57945), C21H27N7O14P2, charge -2, SMILES NC(=O)C1=CN([C@@H]2O[C@H](COP(=O)([O-])OP(=O)([O-])OC[C@H]3O[C@@H](N4C=NC5=C4N=CN=C5N)[C@H](O)[C@@H]3O)[C@@H](O)[C@H]2O)C=CC1
- 2-Coumarate (MNXM728160; seedM:cpd02232)
- 3-(2-hydroxyphenyl)propanoate (MNXM1133; chebi:46957), C9H9O3, charge -1, SMILES O=C([O-])CCC1=C(O)C=CC=C1
- NAD(+) (MNXM8; chebi:57540), C21H26N7O14P2, charge -1, SMILES NC(=O)C1=CC=C[N+]([C@@H]2O[C@H](COP(=O)([O-])OP(=O)([O-])OC[C@H]3O[C@@H](N4C=NC5=C4N=CN=C5N)[C@H](O)[C@@H]3O)[C@@H](O)[C@H]2O)=C1

The same reaction in each source database:
- ModelSEED rxn14383 (3-(2-Hydroxyphenyl)propanoate:NAD+ oxidoreductase): NAD + Melilotate = NADH + H+ + 2-Coumarate
